WP1066
organism not stated, Comparative Toxicogenomics Database, MeSH C519885

WP1066 results in decreased activity of protein:
- STAT3 (PMID 24316209)
